Caption: Membrane lipid synthesis pathway in S. solfataricus. Boxes are labeled with the enzyme ORF that they represent. Green boxes indicate genes that are upregulated in SARC. DMAPP, dimethylallyl diphosphate; G1P, glycerol-1-phosphate; DHAP, dihydroxyacetone phosphate. Gene names are indicated in .
Paper: Expanding the Limits of Thermoacidophily in the Archaeon Sulfolobus solfataricus by Adaptive Evolution. Samuel McCarthy, et al. Appl Environ Microbiol. 2016 Feb 1;82(3):857-867. PMC4725277, FIG 5
Pathway figure: Membrane lipid synthesis pathway in S
